MRPS34: innate immunity interactions
Curated in InnateDB. Organism: Homo sapiens.

MRPS34 interacts with NFKBIL1 (physical association). affinity chromatography technology, epithelial cell, embryonic kidney cell line, PMID 17353931
MRPS34 interacts with NFKBIL1 (physical association). anti tag coimmunoprecipitation, embryonic kidney cell line, PMID 17353931; affinity chromatography technology, PMID 17353931
ZNF707 interacts with MRPS34 (physical association). anti tag coimmunoprecipitation, epithelial cell, embryonic kidney cell line, PMID 26186194